# Mss4-Itga7 complex

Organism: Mus musculus
Source: CORUM
Purification: coimmunoprecipitation; two hybrid
Reference: PMID 17172637

Mss4 binds to the cytosolic membrane proximal conserved region of {alpha}-integrin chains and this interaction is essential for MT1-MMP-mediated activation of MMP-2 and -9 as well as for ECM organization (PMID:17172637).

Subunits (2):
- Itga7 (integrin alpha 7): Integrin alpha-7 [Cleaved into: Integrin alpha-7 heavy chain
- Rabif (RAB interacting factor):  Integrin alpha-7 light chain]

Functions: extracellular matrix organization; regulation of metallopeptidase activity
